Basic NOD2/RIP2 pathway of NFKB activation
RIP2 activity in inflammatory disease and implications for novel therapeutics. Janice C. Jun, et al. J Leukoc Biol. 2013 Nov;94(5):927-932. PMC3800061, F2

NOD2 and RIP2 interact via CARD domains upon MDP binding. E3 ligases ubiquitinate RIP2 (Ub), promoting K63-linked and linear ubiquitination of NEMO (IKKγ) of the IKK complex. Ubiquitinated RIP2 and NEMO provide a docking site for TAK1/Tab2/Tab3 complex recruitment, which activates the IKK complex. IKKβ then phosphorylates (P) IκBα, leading to the degradation and release of NF-κB transcription factors to the nucleus.

Automatic matches of the figure's words to Homo sapiens gene names (unchecked): NOD2, XIAP, TRAF2, TRAF6, TRAF5, TAB2, TAB3
